Regulog: LysG - Corynebacteriaceae
Species: Corynebacteriaceae
Database: RegPrecise 3
Biological process: Amino acid efflux
Effector: Lysine; Histidine; Arginine
Regulator family: LysR
Regulator type: Transcription factor
Genomes: Corynebacterium efficiens YS-314 (2 genes); Corynebacterium glutamicum ATCC 13032 (2 genes); Corynebacterium diphtheriae NCTC 13129 (2 genes); Corynebacterium aurimucosum ATCC 700975 (2 genes)
Most common sites: TGAACCCGATCCA, TGGATCGGGTTCA, TGAACCCCATTCA, TGAATGGGGTTCA, TGAATCCGCTTCA, TGAAGCGGATTCA

Regulated gene orthologs, most conserved first:
- lysG (Lysine transport transcriptional regulatory protein LysG, LysR): 4 of 4 genomes (CE1358, cg1425, DIP1092, cauri_1122)
- lysE (Lysine export protein): 4 of 4 genomes (CE1357, cg1424, DIP1091, cauri_1121)
